MNXR142750: DM asnglcnacglcnacman man man

Reaction: Asn(-b1)GlcNAc(4-b1)GlcNAc(4-b1)Man[(6-a1)Man](3-a1)Man [side 1] = Asn(-b1)GlcNAc(4-b1)GlcNAc(4-b1)Man[(6-a1)Man](3-a1)Man [side 2]
Mass and charge balanced. Transport between compartments.
Compounds:
- Asn(-b1)GlcNAc(4-b1)GlcNAc(4-b1)Man[(6-a1)Man](3-a1)Man (MNXM148089; biggM:asnglcnacglcnacman_man_man)

The same reaction in each source database:
- BiGG DM_asnglcnacglcnacman_man_man_c (DM asnglcnacglcnacman man man): Asn(-b1)GlcNAc(4-b1)GlcNAc(4-b1)Man[(6-a1)Man](3-a1)Man [model boundary] = Asn(-b1)GlcNAc(4-b1)GlcNAc(4-b1)Man[(6-a1)Man](3-a1)Man [cytosol]
